Prostaglandin E2 Inhibits Specific Lung Fibroblast Functions via Selective Actions of PKA and Epac-1
Prostaglandin E2 Inhibits Specific Lung Fibroblast Functions via Selective Actions of PKA and Epac-1. Steven K. Huang, et al. Am J Respir Cell Mol Biol. 2008 Oct;39(4):482-489. PMC2551707, F7

PGE2 inhibits lung fibroblast collagen expression and proliferation via independent cAMP effectors. PGE2 inhibition of fibroblast collagen expression and proliferation share a common proximal signaling pathway via ligation of EP2, activation of the G-stimulatory protein Gαs, activation of adenyl cyclase (AC), and increase in intracellular cAMP. The activation of PKA, however, is responsible for the inhibition of collagen expression via inhibition of PKC-δ, whereas activation of Epac-1 leads to Rap1 activation and inhibition of proliferation.
